Organisms with evidence: Staphylococcus aureus, Bacillus subtilis subsp. subtilis str. 168, Bacillus spizizenii str. W23
Source: MetaCyc
The source copy stores no step order; order and directions below are inferred from shared metabolites.

Reaction steps:
1. sn-glycerol 3-phosphate + CTP + H+ => CDP-glycerol + diphosphate (EC 2.7.7.39)
   enzyme: glycerol-3-phosphate cytidylyltransferase [Staphylococcus aureus], encoded by tarD (Q57197)
   enzyme: glycerol-3-phosphate cytidylyltransferase, gene not recorded
   enzyme: glycerol-3-phosphate cytidylyltransferase [Bacillus subtilis], encoded by tagD (BSU35740); activated by Co2+ (allosteric), Mg2+ (allosteric), Fe2+ (allosteric), Mn2+ (allosteric); inhibited by Cd2+, Zn2+, Cu2+, Sn2+, Hg2+; located in cytosol
   enzyme: glycerol-3-phosphate cytidylyltransferase [Bacillus subtilis], encoded by tarD
2. P. gingivalis Kdo2-lipid A (penta-acylated, bis-phosphorylated) + CDP-glycerol => P. gingivalis phosphoglycerol-lipid A (penta-acylated) + CMP + H+ (EC 2.7.8.-)
   enzyme: CDP-glycerol phosphoglyceroltransferase, gene not recorded
3. P. gingivalis phosphoglycerol-lipid A (penta-acylated) + UDP-alpha-D-allosamine => P. gingivalis allosaminyl-phosphoglycerol-lipid A (penta-acylated) + UDP + H+ (EC 2.4.1.-)
   no enzyme is linked to this step in the database
4. GDP-α-D-mannose + P. gingivalis allosaminyl-phosphoglycerol-lipid A (penta-acylated) => P. gingivalis alpha-D-mannosyl-[allosaminyl]-phosphoglycerol-lipid A (penta-acylated) + GDP + H+ (EC 2.4.1.-)
   no enzyme is linked to this step in the database
5. 3 GDP-α-D-mannose + P. gingivalis alpha-D-mannosyl-[allosaminyl]-phosphoglycerol-lipid A (penta-acylated) => P. gingivalis (alpha-D-mannosyl)4-[allosaminyl]-phosphoglycerol-lipid A (penta-acylated) + 3 GDP + 3 H+ (EC 2.4.1.-)
   enzyme: alpha-(1,3)-mannosyltransferase, gene not recorded
6. 2 L-1-phosphatidylethanolamine + P. gingivalis (alpha-D-mannosyl)4-[allosaminyl]-phosphoglycerol-lipid A (penta-acylated) => 2 1,2-diacyl-sn-glycerol + P. gingivalis uncapped core I-lipid A (penta-acylated) (EC 2.7.8.-)
   no enzyme is linked to this step in the database
7. 4 GDP-α-D-mannose + P. gingivalis uncapped core I-lipid A (penta-acylated) => P. gingivalis capped core I-lipid A (penta-acylated) + 4 GDP + 4 H+ (EC 2.4.1.-)
   enzyme: alpha-(1,3)-mannosyltransferase, gene not recorded

Genes (2): tarD, tagD

This is the pathway lipid A-core biosynthesis (P. gingivalis)

Identifier: PWY-8248
Pathway class: Lipid A-core Biosynthesis
Expected taxonomic range: Porphyromonas gingivalis
